Target: MUCL3
Organism: Homo sapiens
Identifier: Q3MIW9
Protein name: Mucin-like protein 3

Regulation collected from pathway and interaction resources:
- AR (Androgen receptor) regulates transcription of MUCL3 [HTRIdb; PMID 20610535]
- E2F4 (Transcription factor E2F4) regulates transcription of MUCL3 [HTRIdb; PMID 17531812]
- Small molecules without a cited paper, each acts on MUCL3: 60750 [CancerDrugsDB]

Intercellular roles and location: cell surface, intracellular, plasma membrane, plasma membrane transmembrane, transmembrane